Organism: Homo sapiens
Source: UbiBrowser, known E3 ligase substrates

Substrates (70):
- AMOT (angiomotin): PMID 23564455
- ANAPC11 (anaphase promoting complex subunit 11): PMID 41159544
- BCL10 (BCL10 immune signaling adaptor): PMID 15082780
- BID (BH3 interacting domain death agonist)
- BIRC2 (baculoviral IAP repeat containing 2): PMID 23109427
- BRAF (B-Raf proto-oncogene, serine/threonine kinase): PMID 31015455
- BRAT1 (BRCA1 associated ATM activator 1): PMID 22199232
- CBL (Cbl proto-oncogene): PMID 19341794
- CD247 (CD247 molecule): PMID 20637659
- CFLAR (CASP8 and FADD like apoptosis regulator): PMID 22199232
- CPSF6 (cleavage and polyadenylation specific factor 6): PMID 16055720
- CXCR4 (C-X-C motif chemokine receptor 4): PMID 19116316
- DDX5 (DEAD-box helicase 5): PMID 16055720
- DTX1 (deltex E3 ubiquitin ligase 1): PMID 22199232
- DVL2 (dishevelled segment polarity protein 2): PMID 22826439
- EGFR (epidermal growth factor receptor): PMID 12226085
- ERBB3 (erb-b2 receptor tyrosine kinase 3): PMID 27203743
- ERBB4 (erb-b2 receptor tyrosine kinase 4): PMID 18334649
- FOXO1 (forkhead box O1): PMID 24859451
- FYN (FYN proto-oncogene, Src family tyrosine kinase): PMID 22199232
- GLI1 (GLI family zinc finger 1): PMID 20818436
- GLIS3 (GLIS family zinc finger 3): PMID 26147758
- GNPTAB (N-acetylglucosamine-1-phosphate transferase subunits alpha and beta): PMID 33789105
- H1-2 (H1.2 linker histone, cluster member): PMID 30517763
- HGS (hepatocyte growth factor-regulated tyrosine kinase substrate): PMID 22199232
- INPPL1 (inositol polyphosphate phosphatase like 1): PMID 22199232
- ITCH (itchy E3 ubiquitin protein ligase): PMID 17592138
- ITSN1 (intersectin 1): PMID 29851086
- JUN (Jun proto-oncogene, AP-1 transcription factor subunit): PMID 15469925
- JUNB (JunB proto-oncogene, AP-1 transcription factor subunit): PMID 15358865
- KLF10 (KLF transcription factor 10): PMID 22199232
- LAPTM5 (lysosomal protein transmembrane 5): PMID 22009753
- LATS1 (large tumor suppressor kinase 1): PMID 21383157
- LRP6 (LDL receptor related protein 6): PMID 28966723
- M: PMID 30328013
- MAP2K4 (mitogen-activated protein kinase kinase 4): PMID 19737936
- MAP3K7 (mitogen-activated protein kinase kinase kinase 7): PMID 22199232
- MAVS (mitochondrial antiviral signaling protein): PMID 19881509
- MLANA (melan-A): PMID 15703212
- NEDD9 (neural precursor cell expressed, developmentally down-regulated 9): PMID 15051726
- NFE2 (nuclear factor, erythroid 2): PMID 18718448
- NOTCH1 (notch receptor 1): PMID 19567869
- NOTCH3 (notch receptor 3): PMID 22199232
- OCLN (occludin): PMID 15605377
- ORF71: PMID 27912080
- PI4K2A (phosphatidylinositol 4-kinase type 2 alpha): PMID 23146885
- PLCG1 (phospholipase C gamma 1): PMID 22199232
- PLIN1 (perilipin 1): PMID 20504295
- PLIN2 (perilipin 2): PMID 20504295
- POU5F1 (POU class 5 homeobox 1): PMID 23255053
- PTCH1 (patched 1): PMID 25092867
- PTPN6 (protein tyrosine phosphatase non-receptor type 6): PMID 29925997
- RASSF5 (Ras association domain family member 5): PMID 23538446
- RIPK1 (receptor interacting serine/threonine kinase 1): PMID 22199232
- RIPK2 (receptor interacting serine/threonine kinase 2): PMID 19592251
- SH3GL2 (SH3 domain containing GRB2 like 2, endophilin A1): PMID 14684745
- SH3GLB1 (SH3 domain containing GRB2 like, endophilin B1): PMID 22199232
- SMAD2 (SMAD family member 2): PMID 22199232
- SMAD7 (SMAD family member 7): PMID 15946939
- SNX9 (sorting nexin 9): PMID 20491914
- SUFU (SUFU negative regulator of hedgehog signaling): PMID 29515120
- TAB1 (TGF-beta activated kinase 1 (MAP3K7) binding protein 1): PMID 25714464
- TGFB1I1 (transforming growth factor beta 1 induced transcript 1): PMID 28612841
- TGIF1 (TGFB induced factor homeobox 1): PMID 22199232
- TP63 (tumor protein p63): PMID 17592138
- TP73 (tumor protein p73): PMID 18701449
- TRPC4 (transient receptor potential cation channel subfamily C member 4): PMID 17110928
- TRPV4 (transient receptor potential cation channel subfamily V member 4): PMID 20650893
- TXNIP (thioredoxin interacting protein): PMID 20068034
- YAP1 (Yes1 associated transcriptional regulator): PMID 23564455

E3 family: HECT
E3 ubiquitin ligase: ITCH (itchy E3 ubiquitin protein ligase)
